A compound

Properties:
- Formula: C2H5N3O2
- Exact mass: 103.0382
- Mol weight: 103.08

Pathways:
- Antineoplastics - alkylating agents (map07040)

This compound is Methylnitrosourea.
KEGG compound C14595
Also called: N-Methyl-N-nitrosourea; NMH

Cross-references:
- CAS: 684-93-5
- PubChem: 17395595
- ChEBI: 50102
- NIKKAJI: J3.020A
